S-adenosyl-L-methionine biosynthesis in Acidovorax sp. (strain JS42)

Class: Amino-acid biosynthesis

Sub-pathway: S-adenosyl-L-methionine from L-methionine
Step 1 of 1: S-adenosylmethionine synthase, gene metK (Ajs_0705), UniProt A1W3X4, EC 2.5.1.6
  L-methionine + ATP + H2O = S-adenosyl-L-methionine + phosphate + diphosphate [RHEA:21080]
  Cofactors: Mg(2+), K(+)
  Location: Cytoplasm
  Evidence for the pathway: by sequence model
